A compound

Reactions:
- (25R)-3-Oxocholest-4-en-26-oate + ATP + CoA <=> this compound + AMP + Diphosphate (R13461, EC 6.2.1.42)
- this compound <=> (25S)-3-Oxocholest-4-en-26-oyl-CoA (R13462, EC 5.1.99.4)

Pathways:
- Steroid degradation (map00984)
- Microbial metabolism in diverse environments (map01120)

Name of this compound: (25R)-3-Oxocholest-4-en-26-oyl-CoA
KEGG compound C23011
